Pathway: coenzyme F0 biosynthesis
Organism: Trichormus variabilis (strain ATCC 29413 / PCC 7937) (Anabaena variabilis)

Class: Cofactor biosynthesis

Member: 7,8-didemethyl-8-hydroxy-5-deazariboflavin synthase, gene cofG (Ava_1598), UniProt Q3MCR5, EC 4.3.1.32
  5-amino-5-(4-hydroxybenzyl)-6-(D-ribitylimino)-5,6-dihydrouracil + S-adenosyl-L-methionine = 7,8-didemethyl-8-hydroxy-5-deazariboflavin + 5'-deoxyadenosine + L-methionine + NH4(+) + H(+) [RHEA:55204]
  Cofactors: [4Fe-4S] cluster
  Function: Catalyzes the radical-mediated synthesis of 7,8-didemethyl-8-hydroxy-5-deazariboflavin from 5-amino-5-(4-hydroxybenzyl)-6-(D-ribitylimino)-5,6-dihydrouracil.
  Evidence for the pathway: by sequence model
Member: 5-amino-6-(D-ribitylamino)uracil--L-tyrosine 4-hydroxyphenyl transferase, gene cofH (Ava_0775), UniProt Q3MF37, EC 2.5.1.147
  5-amino-6-(D-ribitylamino)uracil + L-tyrosine + S-adenosyl-L-methionine = 5-amino-5-(4-hydroxybenzyl)-6-(D-ribitylimino)-5,6-dihydrouracil + 2-iminoacetate + 5'-deoxyadenosine + L-methionine + H(+) [RHEA:55200]
  Cofactors: [4Fe-4S] cluster
  Evidence for the pathway: by sequence model
